EC 3.4.21.B2: granzyme M (BRENDA) (part 1 of 2)
Reaction: endopeptidase activity. Cleaves substrates containing a methionine side chain at P1
Class: Hydrolases > Acting on peptide bonds (peptidases) > Serine endopeptidases
Synonyms: Granzyme M, GrM, GrzM, Gzm M, GZmM, hGzmM, hMet-1, Met-ase-1, S01.139

Smyth, M.J.; O'Connor, M.D.; Kelly, J.M.; Ganesvaran, P.; Thia, K.Y.; Trapani, J.A. Expression of recombinant human Met-ase-1: a NK cell-specific granzyme (1995), Biochem. Biophys. Res. Commun., 217, 675-683.
Organisms: Homo sapiens
Natural substrates and products: involved in granule exocytosis form of target cell death induced by cytotoxic lymphocytes; Protein + H2O -> ?
Substrates and products: hydrolyzes substrates containing a methionine-side chain at P1; N-tert-butoxycarbonyl-Ala-Ala-Met thiobenzyl ester + H2O -> N-tert-butoxycarbonyl-Ala-Ala-Met + phenylmethanethiol (activity only occurs with deletion mutants, but not with wild-type enzyme)
Source tissue: lymphocyte (CD3- large granular lymphocyte with natural killer cell activity)
Post-translational modification: glycoprotein; proteolytic modification (first step requires cleavage of signal peptide resulting in an inactive zymogen with an amino-terminal activation propeptide, which must then be cleaved by another protease to generate a biologically active enzyme)
Molecular weight: 35000 Da (SDS-PAGE)
Cloning: wild-type, mutant with deletion of a dipeptide and mutant with deletion of a hexapeptide, expressed in COS cells
Names used: hMet-1; Met-ase-1

Sattar, R.; Ali, S.A.; Abbasi, A. Bioinformatics of granzymes: sequence comparison and structural studies on granzyme family by homology modeling (2003), Biochem. Biophys. Res. Commun., 308, 726-735.
Organisms: Homo sapiens
Natural substrates and products: Protein + H2O -> ?
Post-translational modification: glycoprotein (glycosylation at Ser160)

Smyth, M.J.; O'Connor, M.D.; Trapani, J.A.; Kershaw, M.H.; Brinkworth, R.I. A novel substrate-binding pocket interaction restricts the specificity of the human NK cell-specific serine protease, Met-ase-1 (1996), J. Immunol., 156, 4174-4181.
Organisms: Homo sapiens
Natural substrates and products: participates in target cell death inflicted by cytotoxic lymphocytes; Protein + H2O -> ?
Substrates and products: cleaves the carboxyl side of long narrow hydrophobic amino acids, such as methionine, but not large, bulky hydrophobic amino acids such as phenylalanine; N-tert-butoxycarbonyl-Ala-Ala-Met-thiobenzyl ester + H2O -> N-tert-butoxycarbonyl-Ala-Ala-Met + phenylmethanethiol (cleaves thiobenzylester substrates specifically after methionine, norleucine or leucine residues in the primary substrate site P1)
Variants: K179M (reduced activity for substrate containing methionine at P1, acquired chymase activity for phenylalanine at P1); S201G (reduced activity for substrate containing methionine at P1, acquired chymase activity for phenylalanine at P1)
Names used: Met-ase-1; S01.139 (Merops ID)

Bade, B.; Boettcher, H.E.; Lohrmann, J.; Hink-Schauer, C.; Bratke, K.; Jenne, D.E.; Virchow, J.C., Jr.; Luttmann, W. Differential expression of the granzymes A, K and M and perforin in human peripheral blood lymphocytes (2005), Int. Immunol., 17, 1419-1428.
Organisms: Homo sapiens
Protein: GZMM (P51124)
Localisation: cytoplasm
Source tissue: lymphocyte; expressed in almost all NK, NKT and gammadelta T-cells and 35% of all Tc cells; peripheral blood
Application: medicine (granzymes are differentially expressed in distinct sub-populations of peripheral blood lymphocytes)
Names used: GZmM

Rukamp, B.J.; Kam, C.M.; Natarajan, S.; Bolton, B.W.; Smyth, M.J.; Kelly, J.M.; Powers, J.C. Subsite specificities of granzyme M: a study of inhibitors and newly synthesized thiobenzyl ester substrates (2004), Arch. Biochem. Biophys., 422, 9-22.
Organisms: Homo sapiens, Rattus norvegicus
Protein: GZMM (P51124) [Homo sapiens]; Gzmm (Q03238) [Rattus norvegicus]
Substrates and products: the enzyme has a strong preference for Pro at the P2 position and Ala, Ser, or Asp at the P3 position [Homo sapiens]; N-benzyloxycarbonyl-alanyl-alanyl-methionine-thiobenzylester + H2O -> N-benzyloxycarbonyl-alanyl-alanyl-methionine + phenylmethanethiol [Homo sapiens]; N-benzyloxycarbonyl-alanyl-alanyl-prolyl-methionine-thiobenzylester + H2O -> N-benzyloxycarbonyl-alanyl-alanyl-prolyl-methionine + phenylmethanethiol [Homo sapiens]; N-benzyloxycarbonyl-alanyl-aspartyl-methionine-thiobenzylester + H2O -> -benzyloxycarbonyl-alanyl-aspartyl-methionine + phenylmethanethiol [Homo sapiens]; N-benzyloxycarbonyl-alanyl-lysyl-methionine-thiobenzylester + H2O -> N-benzyloxycarbonyl-alanyl-lysyl-methionine + phenylmethanethiol [Homo sapiens]; N-benzyloxycarbonyl-alanyl-prolyl-methionine-thiobenzylester + H2O -> N-benzyloxycarbonyl-alanyl-prolyl-methionine + phenylmethanethiol [Homo sapiens]; N-benzyloxycarbonyl-alanyl-seryl-methionine-thiobenzylester + H2O -> N-benzyloxycarbonyl-alanyl-seryl-methionine + phenylmethanethiol [Homo sapiens]; N-benzyloxycarbonyl-aspartyl-prolyl-methionine-thiobenzylester + H2O -> N-benzyloxycarbonyl-aspartyl-prolyl-methionine + phenylmethanethiol [Homo sapiens]; N-benzyloxycarbonyl-L-Phe-L-Pro-L-Met-thiobenzyl ester + H2O -> ? [Homo sapiens]; N-benzyloxycarbonyl-lysyl-prolyl-methionine-thiobenzylester + H2O -> N-benzyloxycarbonyl-lysyl-prolyl-methionine + phenylmethanethiol [Homo sapiens]; N-benzyloxycarbonyl-prolyl-prolyl-methionine-thiobenzylester + H2O -> N-benzyloxycarbonyl-prolyl-prolyl-methionine + phenylmethanethiol [Homo sapiens]; N-benzyloxycarbonyl-seryl-prolyl-methionine-thiobenzylester + H2O -> N-benzyloxycarbonyl-seryl-prolyl-methionine + phenylmethanethiol [Homo sapiens]; N2-Cbz-L-Asp(O-tBut)-L-Pro-L-Met thiobenzyl ester + H2O -> N2-Cbz-L-Asp(O-tBut)-L-Pro-L-Met + phenylmethanethiol [Homo sapiens]; N2-CBZ-O3-tBut-L-Ser-L-Pro-L-Met-SBzl + H2O -> N2-CBZ-O3-tBut-L-Ser-L-Pro-L-Met + phenylmethanethiol [Homo sapiens]; N2-[(benzyloxy)carbonyl]-N6-(tert-butoxycarbonyl)-L-lysyl-L-prolyl-L-methionyl thiobenzyl ester + H2O -> N2-[(benzyloxy)carbonyl]-N6-(tert-butoxycarbonyl)-L-lysyl-L-prolyl-L-methionine + phenylmethanethiol [Homo sapiens]
Inhibitors (-): a series of peptide phosphonates and chloromethyl ketones tested, neither inhibitor type proved to be especially potent toward the enzyme, including the general serine protease inhibitor, 3,4-dichloroisocoumarin [Homo sapiens, Rattus norvegicus]
KM: 0.0263 mM for N2-[(benzyloxy)carbonyl]-N6-(tert-butoxycarbonyl)-L-lysyl-L-prolyl-L-methionyl thiobenzyl ester [Homo sapiens]; 0.0334 mM for N2-Cbz-L-Asp(O-tBut)-L-Pro-L-Met thiobenzyl ester [Homo sapiens]; 0.036 mM for N-benzyloxycarbonyl-phenylalanyl-prolyl-methionine-thiobenzylester [Homo sapiens]; 0.0366 mM for N2-CBZ-O3-tBut-L-Ser-L-Pro-L-Met-SBzl (murine granzyme M with bovine serum albumin) [Homo sapiens]; 0.0423 mM for N2-CBZ-O3-tBut-L-Ser-L-Pro-L-Met-SBzl [Homo sapiens]; 0.079 mM for N-benzyloxycarbonyl-alanyl-alanyl-methionine-thiobenzylester (murine granzyme M with bovine serum albumin) [Homo sapiens]; 0.083 mM for N2-[(benzyloxy)carbonyl]-N6-(tert-butoxycarbonyl)-L-lysyl-L-prolyl-L-methionyl thiobenzyl ester (murine granzyme M with bovine serum albumin) [Homo sapiens]; 0.0915 mM for N-benzyloxycarbonyl-prolyl-prolyl-methionine-thiobenzylester [Homo sapiens]; 0.129 mM for N2-Cbz-L-Asp(O-tBut)-L-Pro-L-Met thiobenzyl ester (murine granzyme M with bovine serum albumin) [Homo sapiens]; 0.181 mM for N-benzyloxycarbonyl-phenylalanyl-prolyl-methionine-thiobenzylester (murine granzyme M with bovine serum albumin) [Homo sapiens]; 0.184 mM for N-benzyloxycarbonyl-alanyl-alanyl-methionine-thiobenzylester (murine granzyme M without bovine serum albumin) [Homo sapiens]; 0.188 mM for N-benzyloxycarbonyl-alanyl-alanyl-prolyl-methionine-thiobenzylester [Homo sapiens]; 0.21 mM for N-benzyloxycarbonyl-alanyl-seryl-methionine-thiobenzylester (murine granzyme M with bovine serum albumin) [Homo sapiens]; 0.217 mM for N-benzyloxycarbonyl-prolyl-prolyl-methionine-thiobenzylester (murine granzyme M with bovine serum albumin) [Homo sapiens]; 0.22 mM for N-benzyloxycarbonyl-alanyl-prolyl-methionine-thiobenzylester (murine granzyme M with bovine serum albumin) [Homo sapiens]; 0.236 mM for N-benzyloxycarbonyl-alanyl-alanyl-prolyl-methionine-thiobenzylester (murine granzyme M with bovine serum albumin) [Homo sapiens]; 0.267 mM for N-benzyloxycarbonyl-alanyl-aspartyl-methionine-thiobenzylester (murine granzyme M with bovine serum albumin) [Homo sapiens]; 0.275 mM for N-benzyloxycarbonyl-alanyl-prolyl-methionine-thiobenzylester [Homo sapiens]; 0.361 mM for N-benzyloxycarbonyl-lysyl-prolyl-methionine-thiobenzylester (murine granzyme M with bovine serum albumin) [Homo sapiens]; 0.418 mM for N-benzyloxycarbonyl-aspartyl-prolyl-methionine-thiobenzylester [Homo sapiens]; 0.441 mM for N-benzyloxycarbonyl-aspartyl-prolyl-methionine-thiobenzylester (murine granzyme M with bovine serum albumin) [Homo sapiens]; 0.635 mM for N-benzyloxycarbonyl-alanyl-alanyl-methionine-thiobenzylester [Homo sapiens]; 0.694 mM for N-benzyloxycarbonyl-alanyl-prolyl-methionine-thiobenzylester (murine granzyme M without bovine serum albumin) [Homo sapiens]; 0.695 mM for N-benzyloxycarbonyl-alanyl-aspartyl-methionine-thiobenzylester [Homo sapiens]; 0.793 mM for N-benzyloxycarbonyl-alanyl-lysyl-methionine-thiobenzylester (murine granzyme M without bovine serum albumin) [Homo sapiens]; 0.894 mM for N-benzyloxycarbonyl-lysyl-prolyl-methionine-thiobenzylester [Homo sapiens]; 0.92 mM for N-benzyloxycarbonyl-seryl-prolyl-methionine-thiobenzylester (murine granzyme M with bovine serum albumin) [Homo sapiens]; 1.02 mM for N-benzyloxycarbonyl-alanyl-alanyl-prolyl-methionine-thiobenzylester (murine granzyme M without bovine serum albumin) [Homo sapiens]; 1.3 mM for N-benzyloxycarbonyl-alanyl-seryl-methionine-thiobenzylester [Homo sapiens]; 2.66 mM for N-benzyloxycarbonyl-alanyl-seryl-methionine-thiobenzylester (murine granzyme M without bovine serum albumin) [Homo sapiens]; 3.89 mM for N-benzyloxycarbonyl-alanyl-lysyl-methionine-thiobenzylester [Homo sapiens]; 6.65 mM for N-benzyloxycarbonyl-seryl-prolyl-methionine-thiobenzylester [Homo sapiens]
kcat: 0.00785 s-1 for N-benzyloxycarbonyl-prolyl-prolyl-methionine-thiobenzylester [Homo sapiens]; 0.03 s-1 for N2-[(benzyloxy)carbonyl]-N6-(tert-butoxycarbonyl)-L-lysyl-L-prolyl-L-methionyl thiobenzyl ester [Homo sapiens]; 0.031-0.51 s-1 for N-benzyloxycarbonyl-lysyl-prolyl-methionine-thiobenzylester (murine granzyme M with bovine serum albumin) [Homo sapiens]; 0.042 s-1 for N2-Cbz-L-Asp(O-tBut)-L-Pro-L-Met thiobenzyl ester [Homo sapiens]; 0.0784 s-1 for N-benzyloxycarbonyl-phenylalanyl-prolyl-methionine-thiobenzylester [Homo sapiens]; 0.0903 s-1 for N-benzyloxycarbonyl-alanyl-aspartyl-methionine-thiobenzylester [Homo sapiens]; 0.0917 s-1 for N2-CBZ-O3-tBut-L-Ser-L-Pro-L-Met-SBzl [Homo sapiens]; 0.161 s-1 for N2-CBZ-O3-tBut-L-Ser-L-Pro-L-Met-SBzl (murine granzyme M with bovine serum albumin) [Homo sapiens]; 0.26 s-1 for N-benzyloxycarbonyl-seryl-prolyl-methionine-thiobenzylester (murine granzyme M with bovine serum albumin) [Homo sapiens]; 0.335 s-1 for N2-[(benzyloxy)carbonyl]-N6-(tert-butoxycarbonyl)-L-lysyl-L-prolyl-L-methionyl thiobenzyl ester (murine granzyme M with bovine serum albumin) [Homo sapiens]; 0.438 s-1 for N-benzyloxycarbonyl-alanyl-aspartyl-methionine-thiobenzylester (murine granzyme M with bovine serum albumin) [Homo sapiens]; 0.634 s-1 for N-benzyloxycarbonyl-phenylalanyl-prolyl-methionine-thiobenzylester (murine granzyme M with bovine serum albumin) [Homo sapiens]; 0.973 s-1 for N-benzyloxycarbonyl-prolyl-prolyl-methionine-thiobenzylester (murine granzyme M with bovine serum albumin) [Homo sapiens]; 1.68 s-1 for N-benzyloxycarbonyl-alanyl-seryl-methionine-thiobenzylester [Homo sapiens]; 2.13 s-1 for N2-Cbz-L-Asp(O-tBut)-L-Pro-L-Met thiobenzyl ester (murine granzyme M with bovine serum albumin) [Homo sapiens]; 2.46 s-1 for N-benzyloxycarbonyl-alanyl-alanyl-methionine-thiobenzylester (murine granzyme M without bovine serum albumin) [Homo sapiens]; 3.56 s-1 for N-benzyloxycarbonyl-alanyl-seryl-methionine-thiobenzylester (murine granzyme M with bovine serum albumin) [Homo sapiens]; 4.35 s-1 for N-benzyloxycarbonyl-alanyl-alanyl-methionine-thiobenzylester (murine granzyme M with bovine serum albumin) [Homo sapiens]; 6.07 s-1 for N-benzyloxycarbonyl-alanyl-lysyl-methionine-thiobenzylester (murine granzyme M without bovine serum albumin) [Homo sapiens]; 6.08 s-1 for N-benzyloxycarbonyl-phenylalanyl-prolyl-methionine-thiobenzylester (murine granzyme M with bovine serum albumin) [Homo sapiens]; 6.08 s-1 for N-benzyloxycarbonyl-prolyl-prolyl-methionine-thiobenzylester (murine granzyme M with bovine serum albumin) [Homo sapiens]; 8.01 s-1 for N-benzyloxycarbonyl-lysyl-prolyl-methionine-thiobenzylester (murine granzyme M with bovine serum albumin) [Homo sapiens]; 9.68 s-1 for N-benzyloxycarbonyl-alanyl-lysyl-methionine-thiobenzylester [Homo sapiens]; 10.6 s-1 for N-benzyloxycarbonyl-alanyl-prolyl-methionine-thiobenzylester [Homo sapiens]; 10.8 s-1 for N-benzyloxycarbonyl-alanyl-alanyl-methionine-thiobenzylester [Homo sapiens]; 12.3 s-1 for N-benzyloxycarbonyl-alanyl-prolyl-methionine-thiobenzylester (murine granzyme M with bovine serum albumin) [Homo sapiens]; 12.8 s-1 for N-benzyloxycarbonyl-alanyl-seryl-methionine-thiobenzylester (murine granzyme M without bovine serum albumin) [Homo sapiens]; 13.1 s-1 for N-benzyloxycarbonyl-alanyl-alanyl-prolyl-methionine-thiobenzylester [Homo sapiens]; 13.1 s-1 for N-benzyloxycarbonyl-lysyl-prolyl-methionine-thiobenzylester [Homo sapiens]; 16.1 s-1 for N-benzyloxycarbonyl-alanyl-alanyl-prolyl-methionine-thiobenzylester (murine granzyme M with bovine serum albumin) [Homo sapiens]; 17.3 s-1 for N-benzyloxycarbonyl-aspartyl-prolyl-methionine-thiobenzylester [Homo sapiens]; 18.1 s-1 for N-benzyloxycarbonyl-alanyl-prolyl-methionine-thiobenzylester (murine granzyme M without bovine serum albumin) [Homo sapiens]; 29 s-1 for N-benzyloxycarbonyl-aspartyl-prolyl-methionine-thiobenzylester (murine granzyme M with bovine serum albumin) [Homo sapiens]; 30 s-1 for N-benzyloxycarbonyl-alanyl-alanyl-prolyl-methionine-thiobenzylester (murine granzyme M without bovine serum albumin) [Homo sapiens]
kcat: 52.1 s-1 for N-benzyloxycarbonyl-seryl-prolyl-methionine-thiobenzylester (murine granzyme M with bovine serum albumin) [Homo sapiens]; 255 s-1 for N-benzyloxycarbonyl-seryl-prolyl-methionine-thiobenzylester [Homo sapiens]
Molecular weight: 32000-35000 Da (SDS-PAGE, glycosylated forms) [Homo sapiens]
Storage: 4°C, Hepes buffer, pH 7.5, several months [Homo sapiens, Rattus norvegicus]
Cloning: into transfer vector pBacPAK8, expressed in Sf21 cells [Homo sapiens]
Purification: by Ni-affinity chromatography [Homo sapiens]

Kelly, J.M.; Waterhouse, N.J.; Cretney, E.; Browne, K.A.; Ellis, S.; Trapani, J.A.; Smyth, M.J. Granzyme M mediates a novel form of perforin-dependent cell death (2004), J. Biol. Chem., 279, 22236-22242.
Organisms: Homo sapiens
Inhibitors (-): not inhibited by overexpression of Bcl-2
Application: medicine (in the presence of perforin, the protease activity of GrM rapidly and effectively induces target cell death, but does not feature obvious DNA fragmentation, occurs independently of caspases, caspase activation, and perturbation of mitochondria)
Names used: GrM

Mahrus, S.; Kisiel, W.; Craik, C.S. Granzyme M is a regulatory protease that inactivates proteinase inhibitor 9, an endogenous inhibitor of granzyme B (2004), J. Biol. Chem., 279, 54275-54282.
Organisms: Homo sapiens
Substrates and products: acetyl-GRLL-7-amido-4-methylcoumarin + H2O -> acetyl-GRLL + 7-amino-4-methylcoumarin; acetyl-KEPL-7-amido-4-methylcoumarin + H2O -> acetyl-KEPL + 7-amino-4-methylcoumarin; acetyl-KEPM-7-amido-4-methylcoumarin + H2O -> acetyl-KEPM + 7-amino-4-methylcoumarin; acetyl-KVAM-7-amido-4-methylcoumarin + H2O -> acetyl-KVAM + 7-amino-4-methylcoumarin; acetyl-KVPL-7-amido-4-methylcoumarin + H2O -> acetyl-KVPL + 7-amino-4-methylcoumarin; acetyl-KVPM-7-amido-4-methylcoumarin + H2O -> acetyl-KVPM + 7-amino-4-methylcoumarin; acetyl-KYAL-7-amido-4-methylcoumarin + H2O -> acetyl-KYAL + 7-amino-4-methylcoumarin; acetyl-KYPL-7-amido-4-methylcoumarin + H2O -> acetyl-KYPL + 7-amino-4-methylcoumarin; acetyl-KYPM-7-amido-4-methylcoumarin + H2O -> acetyl-KYPM + 7-amino-4-methylcoumarin; acetyl-MEPL-7-amido-4-methylcoumarin + H2O -> acetyl-MEPL + 7-amino-4-methylcoumarin; acetyl-RYPL-7-amido-4-methylcoumarin + H2O -> acetyl-RYPL + 7-amino-4-methylcoumarin; acetyl-VPL-7-amido-4-methylcoumarin + H2O -> acetyl-VPL + 7-amino-4-methylcoumarin; preference of proline over alanine at P2 and leucine over norleucine over methionine at P1, broad specificity at P3 and P4; proteinase inhibitor 9 + H2O -> ? (effective hydrolysis and inactivation, bypassing proteinase inhibitor 9 inhibition of granzyme B)
Inhibitors (-): alpha1-Aantichymotrypsin; Alpha1-proteinase inhibitor; proteinase inhibitor 9
KM: 0.37 mM for acetyl-KVPL-7-amido-4-methylcoumarin; 0.4 mM for acetyl-KYAL-7-amido-4-methylcoumarin; 0.72 mM for acetyl-KVAM-7-amido-4-methylcoumarin; 0.8 mM for acetyl-KEPL-7-amido-4-methylcoumarin; 1 mM for acetyl-KYPL-7-amido-4-methylcoumarin; 1.3 mM for acetyl-VPL-7-amido-4-methylcoumarin; 1.3 mM for acetyl-KVPM-7-amido-4-methylcoumarin; 1.5 mM for acetyl-RYPL-7-amido-4-methylcoumarin; 1.8 mM for acetyl-MEPL-7-amido-4-methylcoumarin; 2 mM for acetyl-KYPM-7-amido-4-methylcoumarin; 2.4 mM for acetyl-KEPM-7-amido-4-methylcoumarin
kcat: 0.0044 s-1 for acetyl-VPL-7-amido-4-methylcoumarin; 0.06 s-1 for acetyl-KYAL-7-amido-4-methylcoumarin; 0.077 s-1 for acetyl-KVAM-7-amido-4-methylcoumarin; 0.115 s-1 for acetyl-KYPM-7-amido-4-methylcoumarin; 0.142 s-1 for acetyl-MEPL-7-amido-4-methylcoumarin; 0.22 s-1 for acetyl-RYPL-7-amido-4-methylcoumarin; 0.42 s-1 for acetyl-KEPM-7-amido-4-methylcoumarin; 0.7 s-1 for acetyl-KVPL-7-amido-4-methylcoumarin; 0.74 s-1 for acetyl-KVPM-7-amido-4-methylcoumarin; 0.77 s-1 for acetyl-KYPL-7-amido-4-methylcoumarin; 0.79 s-1 for acetyl-KEPL-7-amido-4-methylcoumarin
Molecular weight: 33000-83000 Da (SDS-PAGE, differentially glycosylated species in Pichia pastoris)
Cloning: subcloned from I.M.A.G.E. clone 112558 into vector pPiCza A for expression in Pichia pastoris
Purification: by cation exchange chromatography, more than 98% purified

Lu, H.; Hou, Q.; Zhao, T.; Zhang, H.; Zhang, Q.; Wu, L.; Fan, Z. Granzyme M directly cleaves inhibitor of caspase-activated DNase (CAD) to unleash CAD leading to DNA fragmentation (2006), J. Immunol., 177, 1171-1178.
Organisms: Homo sapiens
Substrates and products: inhibitor of caspase-activated DNase + H2O -> ?; inhibitor of caspase-activated DNase + H2O -> ? (direct degradation to release the nuclease activity of caspase-activated DNase for damaging DNA); poly(ADP-ribose) polymerase + H2O -> ?; poly(ADP-ribose) polymerase + H2O -> ? (cleavage to prevent cellular DNA repair and force apoptosis); succinyl-Ala-Ala-Pro-Leu-4-nitroanilide + H2O -> ?
Variants: S182A (inactive)
Cloning: expressed in Pichia pastoris; expressed in Pichia pastoris strain X33
Purification: by Ni-affinity chromatography; nickel affinity column chromatography
Application: medicine (GzmM initiates caspase-dependent apoptosis, induces DNA fragmentation, but not DNA nicking, Pro-Ject protein transfection reagent can efficiently transport GZmM into target cells)
Names used: GZmM

Morice, W.G.; Jevremovic, D.; Hanson, C.A. The expression of the novel cytotoxic protein granzyme M by large granular lymphocytic leukaemias of both T-cell and NK-cell lineage: an unexpected finding with implications regarding the pathobiology of these disorders (2007), Br. J. Haematol., 137, 237-239.
Organisms: Homo sapiens
Source tissue: cytotoxic T-cell; natural killer cell; NK-LGL cell; T-LGL cell
Names used: GrM

Hua, G.; Zhang, Q.; Fan, Z. Heat shock protein 75 (TRAP1) antagonizes reactive oxygen species generation and protects cells from granzyme M-mediated apoptosis (2007), J. Biol. Chem., 282, 20553-20560.
Organisms: Homo sapiens
Protein: GZMM (P51124)
Substrates and products: tumor necrosis factor receptor-associated protein 1 + H2O -> ?
Source tissue: natural killer cell
Variants: S182A (inactive)
Names used: GZmM

Cullen, S.P.; Afonina, I.S.; Donadini, R.; Luethi, A.U.; Medema, J.P.; Bird, P.I.; Martin, S.J. Nucleophosmin is cleaved and inactivated by the cytotoxic granule protease granzyme M during natural killer cell-mediated killing (2009), J. Biol. Chem., 284, 5137-5147.
Organisms: Homo sapiens
Protein: GZMM (P51124)
Natural substrates and products: nucleophosmin + H2O -> ? (the nucleolar phosphoprotein, nucleophosmin (NPM), is cleaved and inactivated. Targeting of NPM by granzyme M may contribute to tumor cell eradication by abolishing NPM function)
Substrates and products: nucleophosmin + H2O -> ? (the nucleolar phosphoprotein, nucleophosmin (NPM), is cleaved and inactivated)

Bovenschen, N.; de Koning, P.J.; Quadir, R.; Broekhuizen, R.; Damen, J.M.; Froelich, C.J.; Slijper, M.; Kummer, J.A. NK cell protease granzyme M targets alpha-tubulin and disorganizes the microtubule network (2008), J. Immunol., 180, 8184-8191.
Organisms: Homo sapiens
Protein: GZMM (P51124)
Natural substrates and products: alpha-tubulin + H2O -> ? (direct alpha-tubulin proteolysis by granzyme M is complex and occurs at multiple cleavage sites, one of them being Leu at position 269. Granzyme M disturbs tubulin polymerization dynamics in vitro and induces microtubule network disorganization in tumor cells in vivo); ezrin + H2O -> ? (granzyme M directly and efficiently cleaves the actin-plasma membrane linker ezrin)
Substrates and products: alpha-tubulin + H2O -> ? (direct alpha-tubulin proteolysis by granzyme M is complex and occurs at multiple cleavage sites, one of them being Leu at position 269. Granzyme M disturbed tubulin polymerization dynamics in vitro and induced microtubule network disorganization in tumor cells in vivo)
Localisation: cytolytic granule
Source tissue: natural killer cell
Names used: GrM

Wu, L.; Wang, L.; Hua, G.; Liu, K.; Yang, X.; Zhai, Y.; Bartlam, M.; Sun, F.; Fan, Z. Structural basis for proteolytic specificity of the human apoptosis-inducing granzyme M (2009), J. Immunol., 183, 421-429.
Organisms: Homo sapiens
Protein: GZMM (P51124)
Variants: D86N (inactive mutant enzyme)
Crystal structure: crystal structures of wild-type hGzmM, the inactive D86N-GzmM mutant with bound peptide substrate, and the complexes with a catalytic product and with a tetrapeptide chloromethylketone inhibitor are solved to 1.96 A, 2.30 A, 2.17 A and 2.70 A, respectively
Names used: GZmM; hGzmM

Froelich, C.J.; Pardo, J.; Simon, M.M. Granule-associated serine proteases: granzymes might not just be killer proteases (2009), Trends Immunol., 30, 117-123.
Organisms: Homo sapiens, Mus musculus, Rattus norvegicus
Protein: GZMM (P51124) [Homo sapiens]; Gzmm (O08643) [Mus musculus]; Gzmm (Q03238) [Rattus norvegicus]
Natural substrates and products: isolated granzyme M induces cell death and disorganizes the microtubule network by targeting alpha-tubulin. Granzyme M inactivates the GzmB inhibitor protease inhibitor 9, thereby increasing the susceptibility of target cells to granzyme B-induced apoptosis [Homo sapiens]
Source tissue: natural killer cell (constitutively expressed) [Homo sapiens]
Names used: GZmM [Homo sapiens, Mus musculus, Rattus norvegicus]

Hu, D.; Liu, S.; Shi, L.; Li, C.; Wu, L.; Fan, Z. Cleavage of survivin by Granzyme M triggers degradation of the survivin-X-linked inhibitor of apoptosis protein (XIAP) complex to free caspase activity leading to cytolysis of target tumor cells (2010), J. Biol. Chem., 285, 18326-18335.
Organisms: Homo sapiens
Protein: GZMM (P51124)
Substrates and products: survivin + H2O -> ? (the inhibitor of the apoptosis gene family member survivin is a physiological substrate for GzmM. GzmM hydrolyzes survivin at Leu-138 to remove the last four C-terminal residues. The truncated form is more rapidly hydrolyzed through proteasome-mediated degradation)
Activators (+): survivin silencing promotes X-linked inhibitor of apoptosis protein degradation and enhances GzmM-induced caspase activation as well as GzmM- and natural killer cell-induced cytolysis of target tumor cells
Inhibitors (-): noncleavable L138A survivin overexpression can significantly inhibit GzmM-mediated X-linked inhibitor of apoptosis protein degradation, caspase activation, and GzmM- and natural killer cell-induced cytotoxicity
Function: physiological function (GzmM associates with survivin. Survivin cleavage by GzmM abolishes the stability of the survivin-X-linked inhibitor of apoptosis protein complex and enhances X-linked inhibitor of apoptosis protein hydrolysis, which amplifies caspase-9 and 3 activation of target tumor cells)
Variants: D86N (inactive, interaction between the mutant and survivin)
Cloning: D86N-GzmM cDNA inserted into the Gal4 DNA binding domain vector. pGBKT7-D86N-GzmM and pGADT7-survivin cotransformed into the yeast stain AH109. Active GzmM and inactive D86N-GzmM mutant expressed in Escherichia coli Rosetta (DE3) strain. Stable HeLa transfectants or Jurkat cells incubated with different concentrations of GzmM or mutant D86N-GzmM
Names used: Granzyme M; GZmM

Anthony, D.A.; Andrews, D.M.; Chow, M.; Watt, S.V.; House, C.; Akira, S.; Bird, P.I.; Trapani, J.A.; Smyth, M.J. A role for granzyme M in TLR4-driven inflammation and endotoxicosis (2010), J. Immunol., 185, 1794-1803.
Organisms: Mus musculus
Protein: wild-type C57BL/6 mice and B6 RAG12/2 gene-targeted mice
Function: malfunction (a lack of GrzM results in reduced serum IL-1alpha, IL-1beta, TNF, and IFN-gamma levels and significantly reduces susceptibility to lipopolysaccharide-induced lethal endotoxicosis); physiological function (is a potential key regulator of inflammation: natural killer cell GrzM augments the inflammatory cascade downstream of lipopolysaccharide-TLR4 signaling, which ultimately results in lethal endotoxicosis. Caspase-1 is upstream of GrzM in the lipopolysaccharide model of sepsis. Lipopolysaccharide-driven natural killer cell IFN-gamma production is caspase-1 dependent and regulated by GrzM)
Expression: up-regulated (GrzM is exclusively expressed by natural killer cells)
Cloning: recombinant GrzM produced from Pichia pastoris
Names used: Granzyme M; GrzM

Khurshid, R.; Saleem, M.; Akhtar, M.S.; Salim, A. Granzyme M: Characterization with sites of post-translational modification and specific sites of interaction with substrates and inhibitors (2010), Mol. Biol. Rep., 392, 199-207.
Organisms: Homo sapiens
Protein: GZMM (P51124)
Metals and ions: in Gzm M there are cationic sites, cs1 and cs2, that may participate in binding of Gzm M to the cell surface, thereby promoting its uptake and eventual release into the cytoplasm
Inhibitors (-): inhibitors bound to the granzyme active site show that the dimer also contributes to substrate specificity in a unique manner by extending the active-site cleft
Function: physiological function (Gzm M shows apoptotic activity both by caspase dependent and independent pathways)
Post-translational modification: post-translational modification, including O-glycosylation of serine, phosphorylation of serine and threonine and myristoylation of glycine, play an important role in the interaction of enzyme with the cell surface membrane and regulate protein trafficking and stability. Phosphorylated serine and threonine also plays a role in tumor elimination, viral clearance and tissue repair
Names used: Granzyme M; Gzm M

de Koning, P.J.; Tesselaar, K.; Bovenschen, N.; Colak, S.; Quadir, R.; Volman, T.J.; Kummer, J.A. The cytotoxic protease granzyme M is expressed by lymphocytes of both the innate and adaptive immune system (2010), Mol. Immunol., 47, 903-911.
Organisms: Homo sapiens
Protein: GZMM (P51124)
Substrates and products: the recombinant GrM protein displays proteolytic activity only against a synthetic substrate that matches with the known cleavage specificity of the granzyme, which is after a Leu
Expression: down-regulated (CD4+ T cells hardly express GrM (only 4%). GrM protein expression is absent in non-T non-natural killer cells in peripheral blood mononuclear cells); GrM protein expression by lymphocyte populations is not significantly affected by a panel of GrB-inducing cytokines; up-regulated (granzyme M is expressed by lymphocytes of both the innate and adaptive immune system: high expression by natural killer cells, natural killer T cells, and gammadelta T cells (70-80% of cells). CD8+ T cells also express GrM (ca. 50% of cells) and comparing the naive to early effector-memory, to late effectormemory, to effector subset, this expression gradually increases during differentiation (in particular by the differentiated effector CD27- CD45RO- subset). GrM is usually co-expressed with perforin (ca. 60% of cells). In CD8+ T cells, about 90% of GrM positive cells also express GrB)
Source tissue: present in KHYG-1 cells, absent from Jurkat T-cells; natural killer cell; peripheral blood mononuclear cell; T-lymphocyte (CD4+ T cell, CD8+ T cell, natural killer T cell and gammadelta T cell)
Cloning: expressed in Pichia pastoris
Purification: by cation-exchange chromatography
Names used: Granzyme M; GrM

Schiffer, S.; Letzian, S.; Jost, E.; Mladenov, R.; Hristodorov, D.; Huhn, M.; Fischer, R.; Barth, S.; Thepen, T. Granzyme M as a novel effector molecule for human cytolytic fusion proteins: CD64-specific cytotoxicity of Gm-H22(scFv) against leukemic cells (2013), Cancer Lett., 341, 178-185.
Organisms: Homo sapiens
Protein: GZMM (P51124)
Application: medicine (use of granzyme M as an alternative component of human cytolytic fusion proteins. Upon fusion to the humanized single-chain antibody fragment (scFv) H22 which specifically binds to CD64, an FccRI receptor overexpressed on activated myeloid cells and leukemic cells, the humanized cytolytic fusion protein specifically targets the acute myeloid leukemia cell line HL60 in vitro and is cytotoxic with an IC50 between 1.2 and 6.4 nM. These findings are confirmed ex vivo using leukemic primary cells from patients, which are killed by granzyme M despite the presence of the granzyme B inhibitor serpin B9)

van Domselaar, R.; de Poot, S.A.; Remmerswaal, E.B.; Lai, K.W.; ten Berge, I.J.; Bovenschen, N. Granzyme M targets host cell hnRNP K that is essential for human cytomegalovirus replication (2013), Cell Death Differ., 20, 419-429.
Organisms: Homo sapiens
Protein: GZMM (P51124)
Natural substrates and products: heterogeneous nuclear ribonucleoprotein K + H2O -> ? (product: granzyme M most efficiently cleaves heterogeneous nuclear ribonucleoprotein K in the presence of RNA at multiple sites, thereby likely destroying heterogeneous nuclear ribonucleoprotein K function)
Source tissue: T-lymphocyte (granzyme M is expressed by human cytomegalovirus-specific CD8+ T cells both in latently infected healthy individuals and in transplant patients during primary human cytomegalovirus infection)
Application: medicine (granzyme M is expressed by human cytomegalovirus-specific CD8+ T cells both in latently infected healthy individuals and in transplant patients during primary human cytomegalovirus infection. Host cell heterogeneous nuclear ribonucleoprotein K is a physiological granzyme M substrate. Granzyme M most efficiently cleaves heterogeneous nuclear ribonucleoprotein K in the presence of RNA at multiple sites, thereby likely destroying heterogeneous nuclear ribonucleoprotein K function. Host cell heterogeneous nuclear ribonucleoprotein K is essential for hman cytomegalovirus replication not only by promoting viability of human cytomegalovirus-infected cells but predominantly by regulating viral immediate-early 2 protein levels. Granzyme M decreases viral immediate-early 2 protein expression in human cytomegalovirus-infected cells)